Pathway: L-leucine biosynthesis
Organism: Shewanella putrefaciens (strain CN-32 / ATCC BAA-453)

Class: Amino-acid biosynthesis

Sub-pathway: L-leucine from 3-methyl-2-oxobutanoate
Step 1 of 4: 2-isopropylmalate synthase, gene leuA (Sputcn32_0471), UniProt A4Y2M0, EC 2.3.3.13
  3-methyl-2-oxobutanoate + acetyl-CoA + H2O = (2S)-2-isopropylmalate + CoA + H(+) [RHEA:21524]
  Cofactors: Mn(2+)
  Location: Cytoplasm
  Function: Catalyzes the condensation of the acetyl group of acetyl-CoA with 3-methyl-2-oxobutanoate (2-ketoisovalerate) to form 3-carboxy-3-hydroxy-4-methylpentanoate (2-isopropylmalate).
  Evidence for the pathway: by sequence model
Step 2 of 4: 3-isopropylmalate dehydratase large subunit, gene leuC (Sputcn32_0473), UniProt A4Y2M2, EC 4.2.1.33
  (2R,3S)-3-isopropylmalate = (2S)-2-isopropylmalate [RHEA:32287]
  Cofactors: [4Fe-4S] cluster
  Function: Catalyzes the isomerization between 2-isopropylmalate and 3-isopropylmalate, via the formation of 2-isopropylmaleate.
  Evidence for the pathway: by sequence model
Step 2 of 4: 3-isopropylmalate dehydratase small subunit, gene leuD (Sputcn32_0474), UniProt A4Y2M3, EC 4.2.1.33
  (2R,3S)-3-isopropylmalate = (2S)-2-isopropylmalate [RHEA:32287]
  Evidence for the pathway: by sequence model
